FBXW2: innate immunity interactions
Curated in InnateDB. Organism: Homo sapiens.

CUL1 interacts with FBXW2 (physical association). affinity chromatography technology, PMID 10531035; coimmunoprecipitation, PMID 14603323; affinity chromatography technology, PMID 19398581; affinity chromatography technology, PMID 21145461; affinity chromatography technology, PMID 14603323; anti tag coimmunoprecipitation, epithelial cell, embryonic kidney cell line, PMID 21145461; anti tag coimmunoprecipitation, PMID 23108047; affinity chromatography technology, PMID 22268729
GCM1 interacts with FBXW2 (physical association). anti tag coimmunoprecipitation, embryonic kidney cell line, PMID 15640526; affinity chromatography technology, PMID 15640526; affinity chromatography technology, PMID 23651062